A KEGG ortholog group

Functional classification
  KEGG Orthology (KO) > Brite Hierarchies > Protein families: signaling and cellular processes > Exosome
  KEGG Orthology (KO) > Brite Hierarchies > RNA family > Non-coding RNAs
  Exosome > Exosomal RNA > Exosomal RNA of other cancer cells
  Non-coding RNAs > Small non-coding RNA > Micro RNA

Name of this ortholog: microRNA 500
KEGG ortholog K17191
Symbol: MIR500

Genes in model organisms
  Homo sapiens (human): MIR500A
  Mus musculus (house mouse): Mir500
  Rattus norvegicus (rat): Mir500

References
  Yamamoto Y et al. MicroRNA-500 as a potential diagnostic marker for hepatocellular carcinoma. Biomarkers 14:529-38 (2009) PMID:19863192
